Aquayamycin (cpd09165) in ModelSEED biochemistry

formula C25H26O10, charge 0, mass 486.0; SMILES C[C@H]1O[C@@H](c2ccc3c(c2O)C(=O)C2=C(C3=O)[C@@]3(O)C(=O)C[C@](C)(O)C[C@@]3(O)C=C2)C[C@@H](O)[C@@H]1O; InChIKey KCOULPRVOZDQEL-IFNZWHIZSA-N

KEGG C12412

Formed in:
- Urdamycinone F => H2O + Aquayamycin (rxn04500)
Consumed in:
- Aquayamycin + dTDP-beta-L-rhodinose <=> H+ + dTDP + 100-2 (rxn04501)